Pathway figure: A scheme displaying the 2PG metabolism in Synechocystis sp
Paper: The photorespiratory glycolate metabolism is essential for cyanobacteria and might have been conveyed endosymbiontically to plants. Marion Eisenhut, et al. Proc Natl Acad Sci U S A. 2008 Nov 4;105(44):17199-17204. PMC2579401, F1

Caption: A scheme displaying the 2PG metabolism in Synechocystis sp. strain PCC 6803, which employs 3 different routes: C2 cycle, glycerate pathway, and the decarboxylating branch. Enzymatic steps mutated in strains used for this study are indicated in bold.
